CCL11 (chemokine (C-C motif) ligand 11)
Signalling relations curated in SPIKE. Organism: Homo sapiens.

- Interacts with: DPP4 [PMID 18275857]; TPI1 (IP) [PMID 16169070]